MNXR148962: Trans-2-enoyl-CoA reductase (NADPH) (C10:0)

Reaction: decanoyl-CoA (MNXM1092836) + NADP(+) (MNXM5) = (2E)-decenoyl-CoA (MNXM1104631) + H(+) (MNXM1) + NADPH (MNXM738702)
Mass and charge balanced.
EC numbers: 1.3.1.104 (enoyl-[acyl-carrier-protein] reductase); 1.3.1.38 (trans-2-enoyl-CoA reductase (NADPH)); 1.3.1.8 (acyl-CoA dehydrogenase (NADP(+)))

The same reaction in each source database:
- BiGG ACOAR4m (Trans-2-enoyl-CoA reductase (NADPH) (C10:0)): Nicotinamide adenine dinucleotide phosphate + Decanoyl-CoA (n-C10:0CoA) = H+ + Nicotinamide adenine dinucleotide phosphate - reduced + Trans-Dec-2-enoyl-CoA
- KEGG R04753 (trans-Dec-2-enoyl-CoA reductase): Decanoyl-CoA + NADP+ <=> trans-Dec-2-enoyl-CoA + NADPH + H+
- Rhea 44960: (2E)-decenoyl-CoA + NADPH + H(+) = decanoyl-CoA + NADP(+)
- SABIO-RK 4409: NADP+ + Decanoyl-CoA = H+ + NADPH + trans-Dec-2-enoyl-CoA
- ModelSEED rxn03252 (trans-Dec-2-enoyl-CoA reductase; NADPH-dependent trans-2-enoyl-CoA reductase; R04753; acyl-CoA:NADP+ trans-2-oxidoreductase; reductase, trans-enoyl coenzyme A; trans-2-enoyl-CoA reductase (NADPH); trans-2-enoyl-CoA reductase (NADPH2)): NADP + Decanoyl-CoA = NADPH + H+ + (2E)-Decenoyl-CoA
- ModelSEED rxn32086 (trans-Dec-2-enoyl-CoA reductase; NADPH-dependent trans-2-enoyl-CoA reductase; acyl-CoA:NADP+ trans-2-oxidoreductase; reductase, trans-enoyl coenzyme A; rxn833_p; trans-2-enoyl-CoA reductase (NADPH); trans-2-enoyl-CoA reductase (NADPH2)): NADPH + H+ + (2E)-Decenoyl-CoA = NADP + Decanoyl-CoA
- ModelSEED rxn32093 (trans-Dec-2-enoyl-CoA reductase; NADPH-dependent trans-2-enoyl-CoA reductase; acyl-CoA:NADP+ trans-2-oxidoreductase; reductase, trans-enoyl coenzyme A; rxn833_m; trans-2-enoyl-CoA reductase (NADPH); trans-2-enoyl-CoA reductase (NADPH2)): NADPH + H+ + (2E)-Decenoyl-CoA = NADP + Decanoyl-CoA
- VMH r0735: Nicotinamide adenine dinucleotide phosphate + Decanoyl-CoA (n-C10:0CoA) => h + Nicotinamide adenine dinucleotide phosphate - reduced + trans-Dec-2-enoyl-CoA
